# Maleylacetoacetate isomerase (gene GSTZ1, UniProt O43708, HMDBP00817, locus 14q24.3); also called GSTZ1-1, Glutathione S-transferase zeta 1, MAAI

Organism: Homo sapiens
Type: enzyme
EC: 5.2.1.2, 2.5.1.18
Location: Cytoplasm
General function: Involved in catalytic activity
Specific function: Bifunctional enzyme showing minimal glutathione-conjugating activity with ethacrynic acid and 7-chloro-4-nitrobenz-2-oxa-1,3-diazole and maleylacetoacetate isomerase activity. Has also low glutathione peroxidase activity with T-butyl and cumene hydroperoxides. Is able to catalyze the glutathione dependent oxygenation of dichloroacetic acid to glyoxylic acid.
Domains: GST_C (PF00043), GST_N (PF02798)

## Reactions
Maleylacetoacetic acid = 4-Fumarylacetoacetic acid (experimental data; R03181)
RX+Glutathione = HX+R-S-glutathione (experimental data)

## Pathways
Alkaptonuria (SMP00169); Disulfiram Action Pathway (SMP00429); Dopamine beta-hydroxylase deficiency (SMP00498); Hawkinsinuria (SMP00190); L-phenylalanine degradation; Monoamine oxidase-a deficiency (MAO-A) (SMP00533); Phenylalanine and Tyrosine Metabolism (SMP00008); Phenylketonuria (SMP00206); Tyrosine metabolism (map00350); Tyrosine metabolism (map00350); Tyrosinemia Type 2 (or Richner-Hanhart syndrome) (SMP00369); Tyrosinemia Type 3 (TYRO3) (SMP00370); Tyrosinemia Type I (SMP00218); Tyrosinemia, transient, of the newborn (SMP00494)

## Associated metabolites
Glutathione (PMID 17139284, 17016423, 12052898, 4019417, 15277241); 4-Fumarylacetoacetic acid; Maleylacetoacetic acid; Sulfate; Water; Hydrochloric acid

## Gene Ontology
Biological process: L-phenylalanine catabolic process; tyrosine catabolic process; glutathione metabolic process
Cellular component: mitochondrion; cytosol
Component: cytoplasm; intracellular part; cell part
Function: catalytic activity
Molecular function: maleylacetoacetate isomerase activity; glutathione transferase activity; glutathione peroxidase activity
Process: metabolic process; cellular metabolic process; cellular amino acid and derivative metabolic process; cellular amino acid metabolic process; aromatic amino acid family metabolic process

## References
PMID 14702039, PMID 15489334, PMID 19608861, PMID 12508121, PMID 9417084, PMID 9396740, PMID 9925947, PMID 10373324, PMID 9531472, PMID 10739172, PMID 11327815